Organism: Saccharomyces cerevisiae S288C
Specific function: Cell membrane polyamine/proton antiporter, involved in the detoxification of excess polyamines in the cytoplasm. Catalyzes polyamine uptake at alkaline pH and excretion at acidic pH. Recognizes spermidine, spermine and putrescine, the polyamine analogs methylglyoxal bis(guanylhydrazone) (MGBG) and paraquat, the antimalarial drug quinidine, and cycloheximide. Confers resistance to the non-steroidal anti-inflammatory drug indomethacin.
Domains: MFS_1 (PF07690)

Associated metabolites
Cycloheximide

Gene Ontology
Biological process: xenobiotic detoxification by transmembrane export across the plasma membrane; polyamine transmembrane transport; putrescine transport; spermidine transport; spermine transport
Cellular component: fungal-type vacuole membrane; cellular bud membrane; plasma membrane; cell periphery; integral to membrane
Molecular function: xenobiotic transporter activity; spermine transmembrane transporter activity; spermidine transmembrane transporter activity; antiporter activity

References
PMID 24374639, PMID 14562106, PMID 9169871, PMID 9920864, PMID 11171066, PMID 11470516, PMID 12524434, PMID 12562762, PMID 13679573, PMID 15066780, PMID 15637075, PMID 16847258, PMID 17362938, PMID 17330950, PMID 18407956, PMID 19779198

Protein: Polyamine transporter 1 (gene TPO1, UniProt Q07824, HMDBP12805)